Pathway: L-leucine biosynthesis
Organism: Histophilus somni (strain 129Pt) (Haemophilus somnus)

Class: Amino-acid biosynthesis

Sub-pathway: L-leucine from 3-methyl-2-oxobutanoate
Step 1 of 4: 2-isopropylmalate synthase, gene leuA (HS_0392), UniProt Q0I2G1, EC 2.3.3.13
  3-methyl-2-oxobutanoate + acetyl-CoA + H2O = (2S)-2-isopropylmalate + CoA + H(+) [RHEA:21524]
  Cofactors: Mn(2+)
  Location: Cytoplasm
  Function: Catalyzes the condensation of the acetyl group of acetyl-CoA with 3-methyl-2-oxobutanoate (2-ketoisovalerate) to form 3-carboxy-3-hydroxy-4-methylpentanoate (2-isopropylmalate).
  Evidence for the pathway: by sequence model
Step 2 of 4: 3-isopropylmalate dehydratase large subunit, gene leuC (HS_0390), UniProt Q0I2G3, EC 4.2.1.33
  (2R,3S)-3-isopropylmalate = (2S)-2-isopropylmalate [RHEA:32287]
  Cofactors: [4Fe-4S] cluster
  Function: Catalyzes the isomerization between 2-isopropylmalate and 3-isopropylmalate, via the formation of 2-isopropylmaleate.
  Evidence for the pathway: by sequence model
Step 2 of 4: 3-isopropylmalate dehydratase small subunit, gene leuD (HS_0389), UniProt Q0I2G4, EC 4.2.1.33
  (2R,3S)-3-isopropylmalate = (2S)-2-isopropylmalate [RHEA:32287]
  Function: Catalyzes the isomerization between 2-isopropylmalate and 3-isopropylmalate, via the formation of 2-isopropylmaleate.
  Evidence for the pathway: by sequence model
